# KDM2A
Organism: Homo sapiens
Identifier: Q9Y2K7
Protein name: Lysine-specific demethylase 2A

Regulation collected from pathway and interaction resources:
- ATM (Serine-protein kinase ATM) acts on KDM2A [PhosphoSite, REACH, SPIKE, Sparser, iPTMnet; PMID 25823024, 31395347, 17525332]
- Signalling regulators without a cited paper, each acts on KDM2A: CDK2 [HPRD, PhosphoSite, iPTMnet, phosphoELM]
- AR (Androgen receptor) regulates transcription of KDM2A [HTRIdb; PMID 20610535]
- EPAS1 (Endothelial PAS domain-containing protein 1) induces transcription of KDM2A [SIGNOR; PMID 32938217]
- FOXP3 (Forkhead box protein P3) regulates transcription of KDM2A [HTRIdb; PMID 20554955]
- HIF1A (Hypoxia-inducible factor 1-alpha) induces transcription of KDM2A [SIGNOR; PMID 32938217]
- NFKB1 (Nuclear factor NF-kappa-B p105 subunit) induces transcription of KDM2A [ARACNe-GTEx, ReMap, TRRUST, DoRothEA confidence B; PMID 20080798]
- RELA (Transcription factor p65) induces transcription of KDM2A [ReMap, TRRUST, DoRothEA confidence B; PMID 20080798]
- Phosphorylation at Thr550 by CDK2 [HPRD, PhosphoSite, phosphoELM]
- Phosphorylation at Thr632 by ATM [PhosphoSite, REACH, Sparser; PMID 25823024, 31395347]
- Binding partners, no direction known: FOS [SPIKE; PMID 20936779]; H3C13 [HINT, HPRD; PMID 16362057, 21251613, 36797403]; SKP1 [HINT, IntAct, SPIKE; PMID 15070733, 30033217, 33961781, 17145710]; SMAD3 [HPRD, SPIKE; PMID 15231748]; SMAD7 [HPRD, SPIKE; PMID 15231748]

Intercellular roles and location: intracellular, receptor